protein citrullination (MetaCyc pathway; reactions matched in BKMS-react)

1. protein L-arginine + H2O = protein L-citrulline + NH3
   enzyme: protein-arginine deiminase (EC 3.5.3.15) [Homo sapiens PADI1, PADI2, PADI3, PADI4; Mus musculus Padi1, Padi2, Padi3, Padi4]; arginine deiminase (EC 3.5.3.6)
   note: natural substrates, protein
   ids: KEGG R02621; MetaCyc PROTEIN-ARGININE-DEIMINASE-RXN; BRENDA BR22725
Gene names in square brackets are Swiss-Prot proteins with that EC number.